ATP5F1D (ATP synthase, H+ transporting, mitochondrial F1 complex, delta subunit)
Signalling relations curated in SPIKE. Organism: Homo sapiens.

- Member of: ATPase CF(1) (complex)
- Upstream: MYC activates (+) ATP5F1D by transcription regulation. MYC putative target genes [Zeller 2006, PMID 17093053]
- Interacts with: SGK1 (Y2H) [PMID 17145710]; RIPK2 (Y2H) [PMID 17145710]; ATG5 (Y2H) [PMID 17145710]; PSMD6 (Y2H) [PMID 17145710]; EIF1B (Y2H) [PMID 17145710]